Lipoprotein biosynthesis (signal peptide cleavage) in Polynucleobacter necessarius subsp. necessarius (strain STIR1)

Class: Protein modification

Member: Lipoprotein signal peptidase, gene lspA (Pnec_1459), UniProt B1XW26, EC 3.4.23.36
  Release of signal peptides from bacterial membrane prolipoproteins. Hydrolyzes -Xaa-Yaa-Zaa-|-(S,diacylglyceryl)Cys-, in which Xaa is hydrophobic (preferably Leu), and Yaa (Ala or Ser) and Zaa (Gly or Ala) have small, neutral side chains.
  Location: Cell inner membrane; Multi-pass membrane protein
  Function: This protein specifically catalyzes the removal of signal peptides from prolipoproteins.
  Evidence for the pathway: by sequence model
